Organism: Salmonella schwarzengrund (strain CVM19633)

Member: Glycerol-3-phosphate dehydrogenase [NAD(P)+], gene gpsA (SeSA_A3899), UniProt B4TZV1, EC 1.1.1.94
  dihydroxyacetone phosphate + NADH + H(+) => sn-glycerol 3-phosphate + NAD(+) [RHEA:11092]
  dihydroxyacetone phosphate + NADPH + H(+) => sn-glycerol 3-phosphate + NADP(+) [RHEA:11096]
  Location: Cytoplasm
  Evidence for the pathway: by sequence model

Pathway: glycerophospholipid metabolism (membrane lipid metabolism) in Salmonella schwarzengrund (strain CVM19633).
